CBP2 (SGD:S000001030)
Organism: Saccharomyces cerevisiae S288C
Type: Gene Ontology causal activity model

Annotated activities:
- CBP2 has RNA binding [direct assay: PMID 10521416]
- CBP2 acts in mitochondrial mRNA processing [mutant phenotype: PMID 6348045]
- CBP2 acts in Group I intron splicing [direct assay: PMID 9092668]
Other statements:
- CBP2 (located in mitochondrion) [direct assay: PMID 2685564]